# UDP-glucose:D-glucose-6-phosphate 1-alpha-D-glucosyltransferase
KEGG reaction R00836

[Equation]
UDP-glucose + D-Glucose 6-phosphate <=> UDP + alpha,alpha'-Trehalose 6-phosphate

[Compounds]
- UDP (C00015, C9H14N2O12P2)
- UDP-glucose (C00029, C15H24N2O17P2)
- D-Glucose 6-phosphate (C00092, C6H13O9P)
- alpha,alpha'-Trehalose 6-phosphate (C00689, C12H23O14P)

[Substrate-product pairs]
- UDP / UDP-glucose (RC00005)
- D-Glucose 6-phosphate / alpha,alpha'-Trehalose 6-phosphate (RC00049)
- UDP-glucose / alpha,alpha'-Trehalose 6-phosphate (RC02748)

[Enzymes]
- alpha,alpha-trehalose-phosphate synthase (UDP-forming) (EC 2.4.1.15)

[Comment]
- Same as: R06043

[Cross-references]
- RHEA: 18892
